Pathway: L-tryptophan degradation via pyruvate pathway
Organism: Halobacterium salinarum (strain ATCC 29341 / DSM 671 / R1)

Class: Amino-acid degradation

Sub-pathway: indole and pyruvate from L-tryptophan
Step 1 of 1: Probable tryptophanase, gene tnaA (OE_4331R), UniProt B0R7Q6, EC 4.1.99.1
  L-tryptophan + H2O = indole + pyruvate + NH4(+) [RHEA:19553]
  Cofactors: pyridoxal 5'-phosphate
  Evidence for the pathway: by sequence model
